# Primary dystonia
KEGG disease H00831
Category: Nervous system disease

Dystonias are a heterogeneous group of hyperkinetic movement disorders characterized by involuntary sustained muscle contractions that lead to abnormal postures and repetitive movements. Presently, 30 distinct monogenic primary dystonias have been recognized. They can be divided into Primary torsion dystonias (PTDs), dystonia-plus syndromes without brain degeneration, dystonia-parkinsonism with brain degeneration (i.e. DYT3), and paroxysmal dyskinesias.

## Genes
(DYT1) TOR1A (torsin family 1 member A)
(DYT2) HPCA (hippocalcin)
(DYT3) TAF1 (TATA-box binding protein associated factor 1)
(DYT4) TUBB4A (tubulin beta 4A class IVa)
(DYT5) GCH1 (GTP cyclohydrolase 1)
(DYT6) THAP1 (THAP domain containing 1)
(DYT8) PNKD (PNKD metallo-beta-lactamase domain containing)
(DYT9) SLC2A1 (solute carrier family 2 member 1)
(DYT10/EKD1) PRRT2 (proline rich transmembrane protein 2)
(DYT11) SGCE (sarcoglycan epsilon)
(DYT12) ATP1A3 (ATPase Na+/K+ transporting subunit alpha 3)
(DYT16) PRKRA (protein activator of interferon induced protein kinase EIF2AK2)
(DYT22JO/AO) TSPOAP1 (TSPO associated protein 1)
(DYT24) ANO3 (anoctamin 3)
(DYT25) GNAL (G protein subunit alpha L)
(DYT26) KCTD17 (potassium channel tetramerization domain containing 17)
(DYT27) COL6A3 (collagen type VI alpha 3 chain)
(DYT28) KMT2B (lysine methyltransferase 2B)
(DYT29/DYTOABG) MECR (mitochondrial trans-2-enoyl-CoA reductase)
(DYT30) VPS16 (VPS16 core subunit of CORVET and HOPS complexes)
(DYT31) AOPEP (aminopeptidase O (putative))
(DYT32) VPS11 (VPS11 core subunit of CORVET and HOPS complexes)
(DYT33) EIF2AK2 (eukaryotic translation initiation factor 2 alpha kinase 2)
(DYT34) KCNN2 (potassium calcium-activated channel subfamily N member 2)
(DYT35) SHQ1 (SHQ1, H/ACA ribonucleoprotein assembly factor)
(DYT36/EKD3) TMEM151A (transmembrane protein 151A)
(DYT37) NUP54 (nucleoporin 54)
(DYT38) ATP5F1B (ATP synthase F1 subunit beta)

## Pathways
Autophagy - animal (hsa04140)
Cytoskeleton in muscle cells (hsa04820)
Integrin signaling (hsa04518)

## Networks
Regulation of kinetochore-microtubule interactions (nt06515)
Autophagy (nt06532)
Efferocytosis (nt06535)
Cytoskeleton in muscle cells (nt06539)
Cytoskeleton in neurons (nt06541)
Integrin signaling (nt06548)
Lysosome biogenesis (nt06550)
Integrated stress response (ISR) signaling pathway (nt06552)

## Subgroups
DOPA-responsive dystonia (DRD)
Episodic kinesigenic dyskinesia (EKD)
Childhood-onset dystonia with optic atrophy and basal ganglia abnormalities (DYTOABG)

## Classification
Human diseases in ICD-11 classification > 08 Diseases of the nervous system > Movement disorders > 8A02  Dystonic disorders
Pathway-based classification of diseases > Cellular processes > nt06548  Integrin signaling
Pathway-based classification of diseases > Cellular processes > nt06515  Regulation of kinetochore-microtubule interactions
Pathway-based classification of diseases > Cellular processes > nt06532  Autophagy
Pathway-based classification of diseases > Cellular processes > nt06535  Efferocytosis
Pathway-based classification of diseases > Cellular processes > nt06550  Lysosome biogenesis
Pathway-based classification of diseases > Cellular processes > nt06539  Cytoskeleton in muscle cells
Pathway-based classification of diseases > Cellular processes > nt06541  Cytoskeleton in neurons
Pathway-based classification of diseases > Cellular processes > nt06552  Integrated stress response (ISR) signaling pathway

## Cross-references
ICD-11: 8A02.0
MeSH: D020821
OMIM: 128100 224500 314250 128101 128230 602629 118800 601042 128200 159900 128235 612067 620453 620456 614860 615034 615073 616398 616411 612716 605407 617284 617282 619291 619565 619637 619687 619724 619921 620245 620427 621502

## References
Phukan J et al. Primary dystonia and dystonia-plus syndromes: clinical characteristics, diagnosis, and pathogenesis. Lancet Neurol 10:1074-85 (2011) doi:10.1016/S1474-4422(11)70232-0
Bruggemann N and Klein C. Genetics of primary torsion dystonia. Curr Neurol Neurosci Rep 10:199-206 (2010) doi:10.1007/s11910-010-0107-5
Muller U. The monogenic primary dystonias. Brain 132:2005-25 (2009) doi:10.1093/brain/awp172
Barrett MJ and Bressman S. Genetics and pharmacological treatment of dystonia. Int Rev Neurobiol 98:525-49 (2011) doi:10.1016/B978-0-12-381328-2.00019-5
Ozelius LJ et al. The early-onset torsion dystonia gene (DYT1) encodes an ATP-binding protein. Nat Genet 17:40-8 (1997) PMID:9288096 [DYT1]
Charlesworth G et al. Mutations in HPCA cause autosomal-recessive primary isolated dystonia. Am J Hum Genet 96:657-65 (2015) PMID:25799108 [DYT2]
Makino S et al. Reduced neuron-specific expression of the TAF1 gene is associated with X-linked dystonia-parkinsonism. Am J Hum Genet 80:393-406 (2007) PMID:17273961 [DYT3]
Hersheson J et al. Mutations in the autoregulatory domain of beta-tubulin 4a cause hereditary dystonia. Ann Neurol 73:546-53 (2013) PMID:23424103 [DYT4]
Ichinose H et al. Hereditary progressive dystonia with marked diurnal fluctuation caused by mutations in the GTP cyclohydrolase I gene. Nat Genet 8:236-42 (1994) PMID:7874165 [DYT5]
Fuchs T et al. Mutations in the THAP1 gene are responsible for DYT6 primary torsion dystonia. Nat Genet 41:286-8 (2009) PMID:19182804 [DYT6]
Rainier S et al. Myofibrillogenesis regulator 1 gene mutations cause paroxysmal dystonic choreoathetosis. Arch Neurol 61:1025-9 (2004) PMID:15262732 [DYT8]
Weber YG et al. Paroxysmal choreoathetosis/spasticity (DYT9) is caused by a GLUT1 defect. Neurology 77:959-64 (2011) PMID:21832227 [DYT9]
Chen WJ et al. Exome sequencing identifies truncating mutations in PRRT2 that cause paroxysmal kinesigenic dyskinesia. Nat Genet 43:1252-5 (2011) PMID:22101681 [DYT10, EKD1]
Zimprich A et al. Mutations in the gene encoding epsilon-sarcoglycan cause myoclonus-dystonia syndrome. Nat Genet 29:66-9 (2001) PMID:11528394 [DYT11]
de Carvalho Aguiar P et al. Mutations in the Na+/K+ -ATPase alpha3 gene ATP1A3 are associated with rapid-onset dystonia parkinsonism. Neuron 43:169-75 (2004) PMID:15260953 [DYT12]
Camargos S et al. DYT16, a novel young-onset dystonia-parkinsonism disorder: identification of a segregating mutation in the stress-response protein PRKRA. Lancet Neurol 7:207-15 (2008) PMID:18243799 [DYT16]
Mencacci NE et al. Biallelic variants in TSPOAP1, encoding the active-zone protein RIMBP1, cause autosomal recessive dystonia. J Clin Invest 131:140625 (2021) PMID:33539324 [DYT22JO/DYT22AO]
Charlesworth G et al. Mutations in ANO3 cause dominant craniocervical dystonia: ion channel implicated in pathogenesis. Am J Hum Genet 91:1041-50 (2012) PMID:23200863 [DYT24]
Fuchs T et al. Mutations in GNAL cause primary torsion dystonia. Nat Genet 45:88-92 (2013) PMID:23222958 [DYT25]
Mencacci NE et al. A missense mutation in KCTD17 causes autosomal dominant myoclonus-dystonia. Am J Hum Genet 96:938-47 (2015) PMID:25983243 [DYT26]
Zech M et al. Recessive mutations in the alpha3 (VI) collagen gene COL6A3 cause early-onset isolated dystonia. Am J Hum Genet 96:883-93 (2015) PMID:26004199 [DYT27]
Meyer E et al. Mutations in the histone methyltransferase gene KMT2B cause complex early-onset dystonia. Nat Genet 49:223-237 (2017) PMID:27992417 [DYT28]
Heimer G et al. MECR Mutations Cause Childhood-Onset Dystonia and Optic Atrophy, a Mitochondrial Fatty Acid Synthesis Disorder. Am J Hum Genet 99:1229-1244 (2016) PMID:27817865 [DYT29]
Steel D et al. Loss-of-Function Variants in HOPS Complex Genes VPS16 and VPS41 Cause Early Onset Dystonia Associated with Lysosomal Abnormalities. Ann Neurol 88:867-877 (2020) PMID:32808683 [DYT30]
Zech M et al. Biallelic AOPEP Loss-of-Function Variants Cause Progressive Dystonia with Prominent Limb Involvement. Mov Disord 37:137-147 (2022) PMID:34596301 [DYT31]
Monfrini E et al. A Novel Homozygous VPS11 Variant May Cause Generalized Dystonia. Ann Neurol 89:834-839 (2021) PMID:33452836 [DYT32]
Kuipers DJS et al. EIF2AK2 Missense Variants Associated with Early Onset Generalized Dystonia. Ann Neurol 89:485-497 (2021) PMID:33236446 [DYT33]
Balint B et al. KCNN2 mutation in autosomal-dominant tremulous myoclonus-dystonia. Eur J Neurol 27:1471-1477 (2020) PMID:32212350 [DYT34]
Sleiman S et al. Compound heterozygous variants in SHQ1 are associated with a spectrum of neurological features, including early-onset dystonia. Hum Mol Genet 31:614-624 (2022) PMID:34542157 [DYT35]
Huang HL et al. TMEM151A variants associated with paroxysmal kinesigenic dyskinesia. Hum Genet 142:1017-1028 (2023) PMID:36856871 [DYT36, EKD3]
Harrer P et al. Recessive NUP54 Variants Underlie Early-Onset Dystonia with Striatal Lesions. Ann Neurol 93:330-335 (2023) PMID:36333996 [DYT37]
Nasca A et al. Variants in ATP5F1B are associated with dominantly inherited dystonia. Brain 146:2730-2738 (2023) PMID:36860166 [DYT38]
